# ICI D1694
Type: chemical
Organism: Homo sapiens
Identifier: CHEBI:5847

Targets:
- ICI D1694 (chemical) down-regulates TYMS by chemical inhibition. Other